Organism: Halorubrum lacusprofundi (strain ATCC 49239 / DSM 5036 / JCM 8891 / ACAM 34)

Sub-pathway: NAD(+) from nicotinamide D-ribonucleotide
Step 1 of 1: Nicotinamide-nucleotide adenylyltransferase, gene Hlac_1037, UniProt B9LMP6, EC 2.7.7.1
  beta-nicotinamide D-ribonucleotide + ATP + H(+) = diphosphate + NAD(+) [RHEA:21360]
  Location: Cytoplasm
  Evidence for the pathway: by sequence model

Pathway: NAD(+) biosynthesis (cofactor biosynthesis) in Halorubrum lacusprofundi (strain ATCC 49239 / DSM 5036 / JCM 8891 / ACAM 34).
